Testosterone
Pan troglodytes, Comparative Toxicogenomics Database, MeSH D013739

Interactions in context:
- alpha-naphthoflavone promotes the reaction [CYP3A4 protein results in increased hydrolysis of Testosterone] (PMID 19299527)
- CYP3A4 protein results in increased hydrolysis of Testosterone (PMID 19299527)
